The CDP-choline pathway
Citicoline – a neuroprotector with proven  effects on glaucomatous disease . Chitu Iulia, et al. Rom J Ophthalmol. 2017 Jul-Sep;61(3):152-158. PMC5710031, F2
